# Cinnamate 4-hydroxylase (CYP73A5, UniProt P92994)

Organism: Arabidopsis thaliana
EC: 1.14.14.91

## Function
Cinnamate 4-hydroxylase (C4H), located on the cytosolic side of the endoplasmic reticulum, is the second enzyme in the subpathway that synthesizes 4-coumarate from L-phenylalanine in flavonoid biosynthesis. C4H is a cytochrome P450 monooxygenase that catalyzes the hydroxylation of trans-cinnamate to form 4-coumarate.

## Reactions catalysed
trans-Cinnamic acid + NADPH + Hydrogen Ion + Oxygen => 4-Hydroxycinnamic acid + NADP + Water
Cinnamoyl-CoA + Oxygen + NADPH + Hydrogen Ion => Coumaroyl-CoA + NADP + Water
Cinnamoyl-CoA + [Reduced NADPH---hemoprotein reductase] + Oxygen => Coumaroyl-CoA + [Oxidized NADPH---hemoprotein reductase] + Water
trans-Cinnamic acid + [Reduced NADPH---hemoprotein reductase] + Oxygen => 4-Hydroxycinnamic acid + [Oxidized NADPH---hemoprotein reductase] + Water